thallium acetate
Homo sapiens, Comparative Toxicogenomics Database, MeSH C026995

Thallium acetate results in increased expression of protein:
- ATP13A3, H2AX, METTL14, METTL3 (PMID 36745568)

Thallium acetate results in decreased expression of protein:
- ALKBH5 (PMID 36745568)

Thallium acetate results in increased stability of mRNA:
- ATP13A3 (PMID 36745568)

Interactions in context:
- 3-deazaadenosine inhibits the reaction [thallium acetate results in decreased expression of ALKBH5 protein] (PMID 36745568)
- ALKBH5 protein affects the reaction [thallium acetate results in increased expression of ATP13A3 protein] (PMID 36745568)
- 3-deazaadenosine inhibits the reaction [thallium acetate results in increased expression of and results in increased methylation of ATP13A3 mRNA] (PMID 36745568)
- 3-deazaadenosine inhibits the reaction [thallium acetate results in increased expression of ATP13A3 protein] (PMID 36745568)
- METTL14 protein affects the reaction [thallium acetate results in increased expression of ATP13A3 protein] (PMID 36745568)
- METTL3 protein affects the reaction [thallium acetate results in increased expression of ATP13A3 protein] (PMID 36745568)
- thallium acetate results in increased expression of and results in increased methylation of ATP13A3 mRNA (PMID 36745568)
- 3-deazaadenosine inhibits the reaction [thallium acetate results in increased expression of METTL14 protein] (PMID 36745568)
- 3-deazaadenosine inhibits the reaction [thallium acetate results in increased expression of METTL3 protein] (PMID 36745568)

Effects on cell and tissue processes:
- thallium acetate results in decreased cell population proliferation, in Colon, Cell Line (PMID 36745568)
- thallium acetate results in increased DNA catabolic process, endonucleolytic, in Colon, Cell Line (PMID 36745568)
- [thallium acetate results in increased DNA catabolic process, endonucleolytic] which results in increased abundance of 8-Hydroxy-2'-Deoxyguanosine, in Colon, Cell Line (PMID 36745568)
- [thallium acetate results in increased DNA catabolic process, endonucleolytic] which results in increased expression of H2AX protein, in Colon, Cell Line (PMID 36745568)
- 3-deazaadenosine inhibits the reaction [[thallium acetate affects RNA methylation] which results in increased abundance of 6-methyladenine], in Colon, Cell Line (PMID 36745568)
- thallium acetate affects RNA methylation, in Colon, Cell Line (PMID 36745568)
- [thallium acetate affects RNA methylation] which results in increased abundance of 6-methyladenine, in Colon, Cell Line (PMID 36745568)
